# Cytosol;Focal adhesion sites;Plasma membrane
Organism: Homo sapiens
Source: HPA subcellular, additional location

Members (2):
1. GPBP1L1, NMB